BEX2 (brain expressed X-linked 2)
Homo sapiens, CollecTRI2

Regulator class: candidate transcription cofactor
Content: signed links from curated resources and from text mining of abstracts (ExTRI2); counts in brackets are statements of an increase or a decrease

Activated targets (3):
- VEGFA (vascular endothelial growth factor A): ExTRI2; PMID 26296882
- BEX1 (brain expressed X-linked 1): ExTRI2; PMID 15861462
- SPP1 (secreted phosphoprotein 1): ExTRI2; PMID 29029472
